7-Dehydrodesmosterol + NADPH + H+ <=> 7-Dehydrocholesterol + NADP+
KEGG reaction R07507

Equation
7-Dehydrodesmosterol + NADPH + H+ <=> 7-Dehydrocholesterol + NADP+

Compounds
  NADPH (C00005, C21H30N7O17P3)
  NADP+ (C00006, C21H29N7O17P3)
  H+ (C00080, H)
  7-Dehydrocholesterol (C01164, C27H44O)
  7-Dehydrodesmosterol (C05107, C27H42O)

Substrate-product pairs
  NADPH / NADP+ (RC00001)
  7-Dehydrocholesterol / 7-Dehydrodesmosterol (RC00522)

Pathways
  Steroid biosynthesis (map00100)
  Metabolic pathways (map01100)

Enzymes
  Delta24-sterol reductase (EC 1.3.1.72)

Orthologs
  Delta24-sterol reductase (DHCR24, DWF1, K09828): human DHCR24; Arabidopsis DWF1

Cross-references
  RHEA: 36398
